5'-adenylyl (beta,gamma-methylene)diphosphonate
Oryctolagus cuniculus, Comparative Toxicogenomics Database, MeSH C005147

Interactions in context:
- 5'-adenylyl (beta,gamma-methylene)diphosphonate affects the reaction [Dantrolene results in decreased activity of RYR3 protein] (PMID 11278295)
